Curated chemical-gene interactions, Comparative Toxicogenomics Database
Organism: Homo sapiens

Interactions in context:
- EPHX1 protein affects the metabolism of the compound (PMID 11437638)
- GSTT1 protein affects the abundance of the compound metabolite (PMID 17416773)
- OGG1 protein affects the susceptibility to the compound (PMID 16386346)
- XRCC3 protein affects the susceptibility to the compound (PMID 16386346)

Compound: Ethylene Oxide (MeSH D005027)
